Reaction: N-acetyl-D-mannosamine (MNXM1105881) + pyruvate (MNXM23) = N-acetyl-alpha-neuraminate (MNXM1106048)
Mass and charge balanced.
Compounds:
- N-acetyl-D-mannosamine (MNXM1105881; chebi:63153), C8H15NO6, charge 0, SMILES CC(=O)N[C@@H]1C(O)O[C@H](CO)[C@@H](O)[C@@H]1O
- pyruvate (MNXM23; chebi:15361), C3H3O3, charge -1, SMILES CC(=O)C(=O)[O-]
- N-acetyl-alpha-neuraminate (MNXM1106048; chebi:58770), C11H18NO9, charge -1, SMILES CC(=O)N[C@H]1[C@H]([C@H](O)[C@H](O)CO)O[C@@](O)(C(=O)[O-])C[C@@H]1O

The same reaction in each source database:
- ModelSEED: N-Acetyl-alpha-neuraminate = Pyruvate + N-Acetyl-D-mannosamine

Names: N-Acetylneuraminate pyruvate-lyase (N-acetyl-D-mannosamine-forming); R01811; N-acetylneuraminate lyase
EC numbers: 4.1.3.3 (N-acetylneuraminate lyase)
Source identifiers: ModelSEED rxn15266
MetaNetX MNXR173256
